High Fructose Corn Syrup
Rattus norvegicus, Comparative Toxicogenomics Database, MeSH D066248

High Fructose Corn Syrup results in decreased expression of mRNA:
- Irs1, Nos3, Sirt1 (PMID 25238689)

High Fructose Corn Syrup results in decreased expression of protein:
- Irs1, Nos3, Sirt1 (PMID 25238689)

High Fructose Corn Syrup results in increased expression of mRNA:
- Fasn, Srebf1 (PMID 25238689)

High Fructose Corn Syrup results in increased expression of protein:
- Nos2, Tnf (PMID 25825413)

High Fructose Corn Syrup results in decreased activity of protein:
- Cat (PMID 25825413)

High Fructose Corn Syrup results in increased activity of protein:
- CKMB (PMID 25825413)

Interactions in context:
- Thioctic Acid inhibits the reaction [High Fructose Corn Syrup results in decreased activity of CAT protein] (PMID 25825413)
- Thioctic Acid inhibits the reaction [High Fructose Corn Syrup results in increased activity of CKMB protein] (PMID 25825413)
- Resveratrol inhibits the reaction [High Fructose Corn Syrup results in increased expression of FASN mRNA] (PMID 25238689)
- Resveratrol inhibits the reaction [High Fructose Corn Syrup results in decreased expression of IRS1 mRNA] (PMID 25238689)
- Resveratrol inhibits the reaction [High Fructose Corn Syrup results in decreased expression of IRS1 protein] (PMID 25238689)
- [High Fructose Corn Syrup co-treated with Resveratrol] results in decreased expression of NOS2 protein (PMID 25238689)
- Thioctic Acid inhibits the reaction [High Fructose Corn Syrup results in increased expression of NOS2 protein] (PMID 25825413)
- Resveratrol inhibits the reaction [High Fructose Corn Syrup results in decreased expression of NOS3 mRNA] (PMID 25238689)
- Resveratrol inhibits the reaction [High Fructose Corn Syrup results in decreased expression of NOS3 protein] (PMID 25238689)
- Resveratrol inhibits the reaction [High Fructose Corn Syrup results in decreased expression of SIRT1 mRNA] (PMID 25238689)
- Resveratrol inhibits the reaction [High Fructose Corn Syrup results in decreased expression of SIRT1 protein] (PMID 25238689)
- Resveratrol inhibits the reaction [High Fructose Corn Syrup results in increased expression of SREBF1 mRNA] (PMID 25238689)
- Thioctic Acid inhibits the reaction [High Fructose Corn Syrup results in increased expression of TNF protein] (PMID 25825413)

Effects on cell and tissue processes:
- [Thioctic Acid co-treated with High Fructose Corn Syrup] affects detection of oxidative stress, in Heart (PMID 25825413)
- [[Thioctic Acid co-treated with High Fructose Corn Syrup] affects detection of oxidative stress] which results in decreased abundance of Malondialdehyde, in Heart (PMID 25825413)
- High Fructose Corn Syrup results in increased lactate dehydrogenase activity, in Heart (PMID 25825413)
- Thioctic Acid inhibits the reaction [High Fructose Corn Syrup results in increased lactate dehydrogenase activity], in Heart (PMID 25825413)
- High Fructose Corn Syrup results in increased leukocyte migration involved in inflammatory response, in Heart (PMID 25825413)
- High Fructose Corn Syrup results in increased leukocyte migration involved in inflammatory response, in Aorta, Tunica Media (PMID 25825413)
- Thioctic Acid inhibits the reaction [High Fructose Corn Syrup results in increased leukocyte migration involved in inflammatory response], in Heart (PMID 25825413)
- Thioctic Acid inhibits the reaction [High Fructose Corn Syrup results in increased leukocyte migration involved in inflammatory response], in Aorta, Tunica Media (PMID 25825413)
- High Fructose Corn Syrup results in increased triglyceride biosynthetic process, in Liver (PMID 25238689)
- Resveratrol inhibits the reaction [High Fructose Corn Syrup results in increased triglyceride biosynthetic process], in Liver (PMID 25238689)
